MNXR194476: reaction in the MetaNetX namespace

Reaction: hexadecanoyl-CoA + sphinga-(4E,8Z)-dienine = N-hexadecanoylsphinga-(4E,8Z)-dienine + H(+) + CoA
Mass and charge balanced.
Compounds:
- hexadecanoyl-CoA (MNXM1106160; chebi:57379), C37H62N7O17P3S, charge -4, SMILES CCCCCCCCCCCCCCCC(=O)SCCNC(=O)CCNC(=O)[C@H](O)C(C)(C)COP(=O)([O-])OP(=O)([O-])OC[C@H]1O[C@@H](N2C=NC3=C2N=CN=C3N)[C@H](O)[C@@H]1OP(=O)([O-])[O-]
- sphinga-(4E,8Z)-dienine (MNXM31183; chebi:157606), C18H36NO2, charge 1, SMILES CCCCCCCCC/C=C\CC/C=C/[C@@H](O)[C@@H]([NH3+])CO
- N-hexadecanoylsphinga-(4E,8Z)-dienine (MNXM1120415; chebi:157624), C34H65NO3, charge 0, SMILES CCCCCCCCC/C=C\CC/C=C/[C@@H](O)[C@H](CO)NC(=O)CCCCCCCCCCCCCCC
- H(+) (MNXM1; mnx:PROTON), H, charge 1, SMILES [H+]
- CoA (MNXM727276; chebi:57287), C21H32N7O16P3S, charge -4, SMILES CC(C)(COP(=O)([O-])OP(=O)([O-])OC[C@H]1O[C@@H](N2C=NC3=C2N=CN=C3N)[C@H](O)[C@@H]1OP(=O)([O-])[O-])[C@@H](O)C(=O)NCCC(=O)NCCS

The same reaction in each source database:
- Rhea 65624: sphinga-(4E,8Z)-dienine + hexadecanoyl-CoA = N-hexadecanoylsphinga-(4E,8Z)-dienine + CoA + H(+)
